A compound

Properties
  Formula: C15H10O6
  Exact mass: 286.0477
  Mol weight: 286.24

Classification
  Lipids > PK  Polyketides > PK12 Flavonoids > PK1211 Flavones and Flavonols
  Phytochemical compounds > Flavonoids > Flavonoids > Flavones

Name of this compound: Isoscutellarein
KEGG compound C10097
Also called: 8-Hydroxyapigenin

Cross-references
  CAS: 41440-05-5
  PubChem: 12283
  ChEBI: 6059
  LIPIDMAPS: LMPK12111361
  KNApSAcK: C00003848
  J-GLOBAL: J18.926J
